# PKA-PKC

Organism: Homo sapiens

## Regulation
PKA-PKC activates (+) Nitric-oxide synthase, brain

## Subunits
Protein kinase C alpha type (PRKCA, UniProt P17252), EC 2.7.11.13. Calcium-activated, phospholipid- and diacylglycerol (DAG)-dependent serine/threonine-protein kinase that is involved in positive and negative regulation of cell proliferation, apoptosis, differentiation, migration and adhesion, tumorigenesis, cardiac hypertrophy, angiogenesis, platelet function and inflammation, by directly phosphorylating targets such as RAF1, BCL2, CSPG4, TNNT2/CTNT, or activating signaling cascade involving MAPK1/3 (ERK1/2) and RAP1GAP. Involved in cell proliferation and cell growth arrest by positive and negative regulation of the cell cycle. Can promote cell growth by phosphorylating and activating RAF1, which mediates the activation of the MAPK/ERK signaling cascade, and/or by up-regulating CDKN1A, which facilitates active cyclin-dependent kinase (CDK) complex formation in glioma cells. In intestinal cells stimulated by the phorbol ester PMA, can trigger a cell cycle arrest program which is associated with the accumulation of the hyper-phosphorylated growth-suppressive form of RB1 and induction of the CDK inhibitors CDKN1A and CDKN1B. Exhibits anti-apoptotic function in glioma cells and protects them from apoptosis by suppressing the p53/TP53-mediated activation of IGFBP3, and in leukemia cells mediates anti-apoptotic action by phosphorylating BCL2. During macrophage differentiation induced by macrophage colony-stimulating factor (CSF1), is translocated to the nucleus and is associated with macrophage development. After wounding, translocates from focal contacts to lamellipodia and participates in the modulation of desmosomal adhesion. Plays a role in cell motility by phosphorylating CSPG4, which induces association of CSPG4 with extensive lamellipodia at the cell periphery and polarization of the cell accompanied by increases in cell motility. During chemokine-induced CD4(+) T cell migration, phosphorylates CDC42-guanine exchange factor DOCK8 resulting in its dissociation from LRCH1 and the activation of GTPase CDC42 (PubMed:28028151). Is highly expressed in a number of cancer cells where it can act as a tumor promoter and is implicated in malignant phenotypes of several tumors such as gliomas and breast cancers. Negatively regulates myocardial contractility and positively regulates angiogenesis, platelet aggregation and thrombus formation in arteries. Mediates hypertrophic growth of neonatal cardiomyocytes, in part through a MAPK1/3 (ERK1/2)-dependent signaling pathway, and upon PMA treatment, is required to induce cardiomyocyte hypertrophy up to heart failure and death, by increasing protein synthesis, protein-DNA ratio and cell surface area. Regulates cardiomyocyte function by phosphorylating cardiac troponin T (TNNT2/CTNT), which induces significant reduction in actomyosin ATPase activity, myofilament calcium sensitivity and myocardial contractility. In angiogenesis, is required for full endothelial cell migration, adhesion to vitronectin (VTN), and vascular endothelial growth factor A (VEGFA)-dependent regulation of kinase activation and vascular tube formation. Involved in the stabilization of VEGFA mRNA at post-transcriptional level and mediates VEGFA-induced cell proliferation. In the regulation of calcium-induced platelet aggregation, mediates signals from the CD36/GP4 receptor for granule release, and activates the integrin heterodimer ITGA2B-ITGB3 through the RAP1GAP pathway for adhesion. During response to lipopolysaccharides (LPS), may regulate selective LPS-induced macrophage functions involved in host defense and inflammation. But in some inflammatory responses, may negatively regulate NF-kappa-B-induced genes, through IL1A-dependent induction of NF-kappa-B inhibitor alpha (NFKBIA/IKBA). Upon stimulation with 12-O-tetradecanoylphorbol-13-acetate (TPA), phosphorylates EIF4G1, which modulates EIF4G1 binding to MKNK1 and may be involved in the regulation of EIF4E phosphorylation. Phosphorylates KIT, leading to inhibition of KIT activity. Phosphorylates ATF2 which promotes cooperation between ATF2 and JUN, activating transcription.
cAMP-dependent protein kinase catalytic subunit beta (PRKACB, UniProt P22694), EC 2.7.11.11. Mediates cAMP-dependent signaling triggered by receptor binding to GPCRs. PKA activation regulates diverse cellular processes such as cell proliferation, the cell cycle, differentiation and regulation of microtubule dynamics, chromatin condensation and decondensation, nuclear envelope disassembly and reassembly, as well as regulation of intracellular transport mechanisms and ion flux. Regulates the abundance of compartmentalized pools of its regulatory subunits through phosphorylation of PJA2 which binds and ubiquitinates these subunits, leading to their subsequent proteolysis (PubMed:12420224, PubMed:21423175). Phosphorylates GPKOW which regulates its ability to bind RNA (PubMed:21880142).